Steroid hormone biosynthesis in Homo sapiens (Human) (part 1 of 2)

Class: Steroid hormone biosynthesis

Member: Cytochrome P450 11B1, mitochondrial, gene CYP11B1, UniProt P15538, EC 1.14.15.4
  a steroid + 2 reduced [adrenodoxin] + O2 + 2 H(+) => an 11beta-hydroxysteroid + 2 oxidized [adrenodoxin] + H2O [RHEA:15629] PMID:12530636, PMID:1518866, PMID:1775135, PMID:18215163, PMID:23322723, PMID:23685396, PMID:29277707
  11-deoxycortisol + 2 reduced [adrenodoxin] + O2 + 2 H(+) => cortisol + 2 oxidized [adrenodoxin] + H2O [RHEA:46100] PMID:12530636, PMID:1775135, PMID:18215163, PMID:23322723, PMID:23685396, PMID:29277707
  21-hydroxyprogesterone + 2 reduced [adrenodoxin] + O2 + 2 H(+) => corticosterone + 2 oxidized [adrenodoxin] + H2O [RHEA:46104] PMID:12530636, PMID:1518866, PMID:1775135, PMID:18215163, PMID:23322723, PMID:23685396, PMID:29277707
  androst-4-ene-3,17-dione + 2 reduced [adrenodoxin] + O2 + 2 H(+) => 11beta-hydroxyandrost-4-ene-3,17-dione + 2 oxidized [adrenodoxin] + H2O [RHEA:84071] PMID:23685396, PMID:29277707
  testosterone + 2 reduced [adrenodoxin] + O2 + 2 H(+) => 11beta,17beta-dihydroxyandrost-4-ene-3-one + 2 oxidized [adrenodoxin] + H2O [RHEA:86455] PMID:23685396, PMID:29277707
  Cofactors: heme
  Location: Mitochondrion inner membrane; Peripheral membrane protein
  Evidence for the pathway: experimental (PMID:18215163)
Member: Steroid 17-alpha-hydroxylase/17,20 lyase, gene CYP17A1, UniProt P05093, EC 1.14.14.19, 1.14.14.32
  a C21-steroid + reduced [NADPH--hemoprotein reductase] + O2 => a 17alpha-hydroxy-C21-steroid + oxidized [NADPH--hemoprotein reductase] + H2O + H(+) [RHEA:65760] PMID:22266943, PMID:25301938, PMID:27339894
  progesterone + reduced [NADPH--hemoprotein reductase] + O2 => 17alpha-hydroxyprogesterone + oxidized [NADPH--hemoprotein reductase] + H2O + H(+) [RHEA:46308] PMID:25301938, PMID:36640554, PMID:9452426
  pregnenolone + reduced [NADPH--hemoprotein reductase] + O2 => 17alpha-hydroxypregnenolone + oxidized [NADPH--hemoprotein reductase] + H2O + H(+) [RHEA:50236] PMID:36640554, PMID:9452426
  17alpha-hydroxyprogesterone + reduced [NADPH--hemoprotein reductase] + O2 => androst-4-ene-3,17-dione + acetate + oxidized [NADPH--hemoprotein reductase] + H2O + 2 H(+) [RHEA:14753] PMID:22266943, PMID:27339894, PMID:36640554
  17alpha-hydroxyprogesterone + reduced [NADPH--hemoprotein reductase] + O2 => 16alpha,17alpha-dihydroxyprogesterone + oxidized [NADPH--hemoprotein reductase] + H2O + H(+) [RHEA:53216] PMID:27339894
  16alpha,17alpha-dihydroxyprogesterone + reduced [NADPH--hemoprotein reductase] + O2 => 6beta,16alpha,17alpha-trihydroxyprogesterone + oxidized [NADPH--hemoprotein reductase] + H2O + H(+) [RHEA:53220] PMID:27339894
  17alpha-hydroxypregnenolone + reduced [NADPH--hemoprotein reductase] + O2 => 3beta-hydroxyandrost-5-en-17-one + acetate + oxidized [NADPH--hemoprotein reductase] + H2O + 2 H(+) [RHEA:50244] PMID:22266943, PMID:25301938, PMID:27339894
  16alpha,17alpha-dihydroxypregnenolone + reduced [NADPH--hemoprotein reductase] + O2 => 3beta,16alpha-dihydroxy-androst-5-en-17-one + acetate + oxidized [NADPH--hemoprotein reductase] + H2O + 2 H(+) [RHEA:53224] PMID:25301938, PMID:27339894
  3beta-hydroxyandrost-5-en-17-one + reduced [NADPH--hemoprotein reductase] + O2 => 3beta,16alpha-dihydroxy-androst-5-en-17-one + oxidized [NADPH--hemoprotein reductase] + H2O + H(+) [RHEA:47220] PMID:27339894
  androst-4-ene-3,17-dione + reduced [NADPH--hemoprotein reductase] + O2 => 16alpha-hydroxyandrost-4-ene-3,17-dione + oxidized [NADPH--hemoprotein reductase] + H2O + H(+) [RHEA:53228] PMID:27339894
  Cofactors: heme
  Regulation: Regulated predominantly by intracellular cAMP levels (PubMed:10720067). The 17,20-lyase activity is stimulated by cytochrome b5, which acts as an allosteric effector increasing the Vmax of the lyase activity (PubMed:27339894, PubMed:9452426).
  Location: Endoplasmic reticulum membrane. Microsome membrane
  Evidence for the pathway: experimental (PMID:22266943, PMID:25301938, PMID:27339894, PMID:9452426)
Member: Aromatase, gene CYP19A1, UniProt P11511, EC 1.14.14.14
  testosterone + 3 reduced [NADPH--hemoprotein reductase] + 3 O2 => 17beta-estradiol + formate + 3 oxidized [NADPH--hemoprotein reductase] + 4 H2O + 4 H(+) [RHEA:38191] PMID:2848247
  androst-4-ene-3,17-dione + 3 reduced [NADPH--hemoprotein reductase] + 3 O2 => estrone + formate + 3 oxidized [NADPH--hemoprotein reductase] + 4 H2O + 4 H(+) [RHEA:38195] PMID:27702664, PMID:2848247
  androst-4-ene-3,17-dione + reduced [NADPH--hemoprotein reductase] + O2 => 19-hydroxyandrost-4-ene-3,17-dione + oxidized [NADPH--hemoprotein reductase] + H2O + H(+) [RHEA:38199] PMID:20385561
  19-hydroxyandrost-4-ene-3,17-dione + reduced [NADPH--hemoprotein reductase] + O2 => 19-oxo-androst-4-ene-3,17-dione + oxidized [NADPH--hemoprotein reductase] + 2 H2O + H(+) [RHEA:38203] PMID:20385561
  19-oxo-androst-4-ene-3,17-dione + reduced [NADPH--hemoprotein reductase] + O2 => estrone + formate + oxidized [NADPH--hemoprotein reductase] + H2O + 2 H(+) [RHEA:38207] PMID:20385561
  estrone + reduced [NADPH--hemoprotein reductase] + O2 => 2-hydroxyestrone + oxidized [NADPH--hemoprotein reductase] + H2O + H(+) [RHEA:47208] PMID:22773874
  17beta-hydroxy-5alpha-androstan-3-one + reduced [NADPH--hemoprotein reductase] + O2 => 17beta,19-dihydroxy-3-oxo-5alpha-androstanone + oxidized [NADPH--hemoprotein reductase] + H2O + H(+) [RHEA:53200] PMID:22773874
  17beta,19-dihydroxy-3-oxo-5alpha-androstanone + reduced [NADPH--hemoprotein reductase] + O2 => 17beta-hydroxy-3,19-dioxo-5alpha-androstanone + oxidized [NADPH--hemoprotein reductase] + 2 H2O + H(+) [RHEA:53204] PMID:22773874
  17beta-hydroxy-3,19-dioxo-5alpha-androstanone + reduced [NADPH--hemoprotein reductase] + O2 => 17beta-hydroxy-3-oxo-19-nor-5alpha-androst-1-ene + formate + oxidized [NADPH--hemoprotein reductase] + H2O + 2 H(+) [RHEA:53276] PMID:22773874
  Cofactors: heme
  Location: Endoplasmic reticulum membrane; Multi-pass membrane protein. Microsome membrane; Multi-pass membrane protein
  Function: A cytochrome P450 monooxygenase that catalyzes the conversion of C19 androgens, androst-4-ene-3,17-dione (androstenedione) and testosterone to the C18 estrogens, estrone and estradiol, respectively (PubMed:27702664, PubMed:2848247). Catalyzes three successive oxidations of C19 androgens: two conventional oxidations at C19 yielding 19-hydroxy and 19-oxo/19-aldehyde derivatives, followed by a third oxidative aromatization step that involves C1-beta hydrogen abstraction combined with cleavage of the C10-C19 bond to yield a phenolic A ring and formic acid (PubMed:20385561). Alternatively, the third oxidative reaction yields a 19-norsteroid and formic acid. Converts dihydrotestosterone to delta1,10-dehydro 19-nordihydrotestosterone and may play a role in homeostasis of this potent androgen (PubMed:22773874). Also displays 2-hydroxylase activity toward estrone (PubMed:22773874). Mechanistically, uses molecular oxygen inserting one oxygen atom into a substrate, and reducing the second into a water molecule, with two electrons provided by NADPH via cytochrome P450 reductase (CPR; NADPH-ferrihemoprotein reductase) (PubMed:20385561, PubMed:22773874).
  Evidence for the pathway: experimental (PMID:20385561, PMID:22773874)
Member: Cytochrome P450 1A1, gene CYP1A1, UniProt P04798, EC 1.14.14.1, 4.2.1.152
  an alcohol + oxidized [NADPH--hemoprotein reductase] + H2O + H(+) => an organic molecule + reduced [NADPH--hemoprotein reductase] + O2 [RHEA:17149] PMID:12865317, PMID:15041462, PMID:15805301, PMID:18577768
  estrone + reduced [NADPH--hemoprotein reductase] + O2 => 2-hydroxyestrone + oxidized [NADPH--hemoprotein reductase] + H2O + H(+) [RHEA:47208] PMID:12865317, PMID:15805301
  estrone + reduced [NADPH--hemoprotein reductase] + O2 => 4-hydroxyestrone + oxidized [NADPH--hemoprotein reductase] + H2O + H(+) [RHEA:47292] PMID:12865317, PMID:15805301
  estrone + reduced [NADPH--hemoprotein reductase] + O2 => 6alpha-hydroxyestrone + oxidized [NADPH--hemoprotein reductase] + H2O + H(+) [RHEA:47308] PMID:12865317, PMID:15805301
  estrone + reduced [NADPH--hemoprotein reductase] + O2 => 15alpha-hydroxyestrone + oxidized [NADPH--hemoprotein reductase] + H2O + H(+) [RHEA:47312] PMID:12865317, PMID:15805301
  estrone + reduced [NADPH--hemoprotein reductase] + O2 => 16alpha-hydroxyestrone + oxidized [NADPH--hemoprotein reductase] + H2O + H(+) [RHEA:47204] PMID:12865317, PMID:14559847
  17beta-estradiol + reduced [NADPH--hemoprotein reductase] + O2 => 2-hydroxy-17beta-estradiol + oxidized [NADPH--hemoprotein reductase] + H2O + H(+) [RHEA:47212] PMID:11555828, PMID:12865317, PMID:15805301
  17beta-estradiol + reduced [NADPH--hemoprotein reductase] + O2 => 4-hydroxy-17beta-estradiol + oxidized [NADPH--hemoprotein reductase] + H2O + H(+) [RHEA:47280] PMID:12865317
  17beta-estradiol + reduced [NADPH--hemoprotein reductase] + O2 => 6alpha-hydroxy-17beta-estradiol + oxidized [NADPH--hemoprotein reductase] + H2O + H(+) [RHEA:47284] PMID:12865317, PMID:15805301
  17beta-estradiol + reduced [NADPH--hemoprotein reductase] + O2 => 7alpha-hydroxy-17beta-estradiol + oxidized [NADPH--hemoprotein reductase] + H2O + H(+) [RHEA:47288] PMID:12865317
  17beta-estradiol + reduced [NADPH--hemoprotein reductase] + O2 => 15alpha-hydroxy-17beta-estradiol + oxidized [NADPH--hemoprotein reductase] + H2O + H(+) [RHEA:47276] PMID:12865317, PMID:15805301
  (5Z,8Z,11Z)-eicosatrienoate + reduced [NADPH--hemoprotein reductase] + O2 => 19-hydroxy-(5Z,8Z,11Z)-eicosatrienoate + oxidized [NADPH--hemoprotein reductase] + H2O + H(+) [RHEA:50076] PMID:18577768
  (5Z,8Z,11Z,14Z)-eicosatetraenoate + reduced [NADPH--hemoprotein reductase] + O2 => 16-hydroxy-(5Z,8Z,11Z,14Z)-eicosatetraenoate + oxidized [NADPH--hemoprotein reductase] + H2O + H(+) [RHEA:49972] PMID:15041462
  (5Z,8Z,11Z,14Z)-eicosatetraenoate + reduced [NADPH--hemoprotein reductase] + O2 => 17-hydroxy-(5Z,8Z,11Z,14Z)-eicosatetraenoate + oxidized [NADPH--hemoprotein reductase] + H2O + H(+) [RHEA:49968] PMID:15041462
  (5Z,8Z,11Z,14Z)-eicosatetraenoate + reduced [NADPH--hemoprotein reductase] + O2 => 18-hydroxy-(5Z,8Z,11Z,14Z)-eicosatetraenoate + oxidized [NADPH--hemoprotein reductase] + H2O + H(+) [RHEA:39811] PMID:15041462
  (5Z,8Z,11Z,14Z)-eicosatetraenoate + reduced [NADPH--hemoprotein reductase] + O2 => 19-hydroxy-(5Z,8Z,11Z,14Z)-eicosatetraenoate + oxidized [NADPH--hemoprotein reductase] + H2O + H(+) [RHEA:39759] PMID:15041462, PMID:18577768
  (5Z,8Z,11Z,14Z,17Z)-eicosapentaenoate + reduced [NADPH--hemoprotein reductase] + O2 => 19-hydroxy-(5Z,8Z,11Z,14Z,17Z)-eicosapentaenoate + oxidized [NADPH--hemoprotein reductase] + H2O + H(+) [RHEA:39787] PMID:15041462
  (5Z,8Z,11Z,14Z)-eicosatetraenoate + reduced [NADPH--hemoprotein reductase] + O2 => (8R,9S)-epoxy-(5Z,11Z,14Z)-eicosatrienoate + oxidized [NADPH--hemoprotein reductase] + H2O + H(+) [RHEA:49884] PMID:20972997
  (5Z,8Z,11Z,14Z)-eicosatetraenoate + reduced [NADPH--hemoprotein reductase] + O2 => (11R,12S)-epoxy-(5Z,8Z,14Z)-eicosatrienoate + oxidized [NADPH--hemoprotein reductase] + H2O + H(+) [RHEA:49880] PMID:20972997
  (5Z,8Z,11Z,14Z)-eicosatetraenoate + reduced [NADPH--hemoprotein reductase] + O2 => (14S,15R)-epoxy-(5Z,8Z,11Z)-eicosatrienoate + oxidized [NADPH--hemoprotein reductase] + H2O + H(+) [RHEA:49856] PMID:19965576
  (5Z,8Z,11Z,14Z)-eicosatetraenoate + reduced [NADPH--hemoprotein reductase] + O2 => (14R,15S)-epoxy-(5Z,8Z,11Z)-eicosatrienoate + oxidized [NADPH--hemoprotein reductase] + H2O + H(+) [RHEA:49860] PMID:19965576, PMID:20972997
  (5Z,8Z,11Z,14Z,17Z)-eicosapentaenoate + reduced [NADPH--hemoprotein reductase] + O2 => (17R,18S)-epoxy-(5Z,8Z,11Z,14Z)-eicosatetraenoate + oxidized [NADPH--hemoprotein reductase] + H2O + H(+) [RHEA:39779] PMID:15041462, PMID:19965576
  (4Z,7Z,10Z,13Z,16Z,19Z)-docosahexaenoate + reduced [NADPH--hemoprotein reductase] + O2 => (19S,20R)-epoxy-(4Z,7Z,10Z,13Z,16Z)-docosapentaenoate + oxidized [NADPH--hemoprotein reductase] + H2O + H(+) [RHEA:52124] PMID:19965576
  (4Z,7Z,10Z,13Z,16Z,19Z)-docosahexaenoate + reduced [NADPH--hemoprotein reductase] + O2 => (19R,20S)-epoxy-(4Z,7Z,10Z,13Z,16Z)-docosapentaenoate + oxidized [NADPH--hemoprotein reductase] + H2O + H(+) [RHEA:52120] PMID:19965576
  all-trans-retinol + reduced [NADPH--hemoprotein reductase] + O2 => all-trans-retinal + oxidized [NADPH--hemoprotein reductase] + 2 H2O + H(+) [RHEA:42092] PMID:10681376
  all-trans-retinal + reduced [NADPH--hemoprotein reductase] + O2 => all-trans-retinoate + oxidized [NADPH--hemoprotein reductase] + H2O + 2 H(+) [RHEA:42088] PMID:10681376
  (13S)-hydroperoxy-(9Z,11E)-octadecadienoate => 13-oxo-(9Z,11E)-octadecadienoate + H2O [RHEA:48716] PMID:21068195
  (12S)-hydroperoxy-(5Z,8Z,10E,14Z)-eicosatetraenoate => 12-oxo-(5Z,8Z,10E,14Z)-eicosatetraenoate + H2O [RHEA:37947] PMID:21068195
  (15S)-hydroperoxy-(5Z,8Z,11Z,13E)-eicosatetraenoate => 15-oxo-(5Z,8Z,11Z,13E)-eicosatetraenoate + H2O [RHEA:48636] PMID:21068195
  (5S)-hydroperoxy-(6E,8Z,11Z,14Z)-eicosatetraenoate => 5-oxo-(6E,8Z,11Z,14Z)-eicosatetraenoate + H2O [RHEA:48632] PMID:21068195
  Cofactors: heme
  Location: Endoplasmic reticulum membrane; Peripheral membrane protein. Mitochondrion inner membrane; Peripheral membrane protein. Microsome membrane; Peripheral membrane protein. Cytoplasm
  Evidence for the pathway: experimental (PMID:11555828, PMID:12865317, PMID:14559847, PMID:15805301)
Member: Cytochrome P450 1B1, gene CYP1B1, UniProt Q16678, EC 1.14.14.1, 4.2.1.152
  an organic molecule + reduced [NADPH--hemoprotein reductase] + O2 => an alcohol + oxidized [NADPH--hemoprotein reductase] + H2O + H(+) [RHEA:17149] PMID:10426814, PMID:22888116
  17beta-estradiol + reduced [NADPH--hemoprotein reductase] + O2 => 2-hydroxy-17beta-estradiol + oxidized [NADPH--hemoprotein reductase] + H2O + H(+) [RHEA:47212] PMID:10426814, PMID:11555828, PMID:12865317, PMID:22888116, PMID:23821647
  17beta-estradiol + reduced [NADPH--hemoprotein reductase] + O2 => 4-hydroxy-17beta-estradiol + oxidized [NADPH--hemoprotein reductase] + H2O + H(+) [RHEA:47280] PMID:10426814, PMID:11555828, PMID:12865317, PMID:22888116, PMID:23821647
  estrone + reduced [NADPH--hemoprotein reductase] + O2 => 2-hydroxyestrone + oxidized [NADPH--hemoprotein reductase] + H2O + H(+) [RHEA:47208] PMID:12865317, PMID:22888116
  estrone + reduced [NADPH--hemoprotein reductase] + O2 => 4-hydroxyestrone + oxidized [NADPH--hemoprotein reductase] + H2O + H(+) [RHEA:47292] PMID:12865317, PMID:22888116
  testosterone + reduced [NADPH--hemoprotein reductase] + O2 => 6beta,17beta-dihydroxyandrost-4-en-3-one + oxidized [NADPH--hemoprotein reductase] + H2O + H(+) [RHEA:46296] PMID:10426814
  progesterone + reduced [NADPH--hemoprotein reductase] + O2 => 6beta-hydroxyprogesterone + oxidized [NADPH--hemoprotein reductase] + H2O + H(+) [RHEA:47252] PMID:10426814
  progesterone + reduced [NADPH--hemoprotein reductase] + O2 => 16alpha-hydroxyprogesterone + oxidized [NADPH--hemoprotein reductase] + H2O + H(+) [RHEA:47260] PMID:10426814
  all-trans-retinol + reduced [NADPH--hemoprotein reductase] + O2 => all-trans-retinal + oxidized [NADPH--hemoprotein reductase] + 2 H2O + H(+) [RHEA:42092] PMID:10681376
  all-trans-retinal + reduced [NADPH--hemoprotein reductase] + O2 => all-trans-retinoate + oxidized [NADPH--hemoprotein reductase] + H2O + 2 H(+) [RHEA:42088] PMID:10681376
  (5Z,8Z,11Z,14Z)-eicosatetraenoate + reduced [NADPH--hemoprotein reductase] + O2 => (8R,9S)-epoxy-(5Z,11Z,14Z)-eicosatrienoate + oxidized [NADPH--hemoprotein reductase] + H2O + H(+) [RHEA:49884] PMID:20972997
  (5Z,8Z,11Z,14Z)-eicosatetraenoate + reduced [NADPH--hemoprotein reductase] + O2 => (11R,12S)-epoxy-(5Z,8Z,14Z)-eicosatrienoate + oxidized [NADPH--hemoprotein reductase] + H2O + H(+) [RHEA:49880] PMID:20972997
  (5Z,8Z,11Z,14Z)-eicosatetraenoate + reduced [NADPH--hemoprotein reductase] + O2 => (11S,12R)-epoxy-(5Z,8Z,14Z)-eicosatrienoate + oxidized [NADPH--hemoprotein reductase] + H2O + H(+) [RHEA:49876] PMID:20972997
  (5Z,8Z,11Z,14Z)-eicosatetraenoate + reduced [NADPH--hemoprotein reductase] + O2 => (14R,15S)-epoxy-(5Z,8Z,11Z)-eicosatrienoate + oxidized [NADPH--hemoprotein reductase] + H2O + H(+) [RHEA:49860] PMID:20972997
  (5S)-hydroperoxy-(6E,8Z,11Z,14Z)-eicosatetraenoate => 5-oxo-(6E,8Z,11Z,14Z)-eicosatetraenoate + H2O [RHEA:48632] PMID:21068195
  (12S)-hydroperoxy-(5Z,8Z,10E,14Z)-eicosatetraenoate => 12-oxo-(5Z,8Z,10E,14Z)-eicosatetraenoate + H2O [RHEA:37947] PMID:21068195
  (13S)-hydroperoxy-(9Z,11E)-octadecadienoate => 13-oxo-(9Z,11E)-octadecadienoate + H2O [RHEA:48716] PMID:21068195
  (15S)-hydroperoxy-(5Z,8Z,11Z,13E)-eicosatetraenoate => 15-oxo-(5Z,8Z,11Z,13E)-eicosatetraenoate + H2O [RHEA:48636] PMID:21068195
  Cofactors: heme
  Regulation: Enzyme activity is increased by liposomes containing anionic phospholipids, phosphatidic acid and cardiolipin. Inhibited by naringenin with an IC(50) of 5 uM (PubMed:22888116, PubMed:22935222). Enzyme activity is increased by cytochrome b5.
  Location: Endoplasmic reticulum membrane; Peripheral membrane protein. Microsome membrane; Peripheral membrane protein. Mitochondrion
  Function: A cytochrome P450 monooxygenase involved in the metabolism of various endogenous substrates, including fatty acids, steroid hormones and vitamins (PubMed:10681376, PubMed:11555828, PubMed:12865317, PubMed:15258110, PubMed:20972997). Mechanistically, uses molecular oxygen inserting one oxygen atom into a substrate, and reducing the second into a water molecule, with two electrons provided by NADPH via cytochrome P450 reductase (NADPH--hemoprotein reductase) (PubMed:10681376, PubMed:11555828, PubMed:12865317, PubMed:15258110, PubMed:20972997). Exhibits catalytic activity for the formation of hydroxyestrogens from estrone (E1) and 17beta-estradiol (E2), namely 2- and 4-hydroxy E1 and E2. Displays a predominant hydroxylase activity toward E2 at the C-4 position (PubMed:11555828, PubMed:12865317). Metabolizes testosterone and progesterone to B or D ring hydroxylated metabolites (PubMed:10426814). May act as a major enzyme for all-trans retinoic acid biosynthesis in extrahepatic tissues. Catalyzes two successive oxidative transformation of all-trans retinol to all-trans retinal and then to the active form all-trans retinoic acid (PubMed:10681376, PubMed:15258110). Catalyzes the epoxidation of double bonds of certain PUFA. Converts arachidonic acid toward epoxyeicosatrienoic acid (EpETrE) regioisomers, 8,9-, 11,12-, and 14,15- EpETrE, that function as lipid mediators in the vascular system (PubMed:20972997). Additionally, displays dehydratase activity toward oxygenated eicosanoids hydroperoxyeicosatetraenoates (HpETEs). This activity is independent of cytochrome P450 reductase, NADPH, and O2 (PubMed:21068195). Also involved in the oxidative metabolism of xenobiotics, particularly converting polycyclic aromatic hydrocarbons and heterocyclic aryl amines procarcinogens to DNA-damaging products (PubMed:10426814). Plays an important role in retinal vascular development. Under hyperoxic O2 conditions, promotes retinal angiogenesis and capillary morphogenesis, likely by metabolizing the oxygenated products generated during the oxidative stress. Also, contributes to oxidative homeostasis and ultrastructural organization and function of trabecular meshwork tissue through modulation of POSTN expression (By similarity).
  Evidence for the pathway: experimental (PMID:11555828, PMID:12865317)
Member: Cytochrome P450 3A4, gene CYP3A4, UniProt P08684, EC 1.14.14.1, 1.14.14.56, 1.14.14.73, 1.14.14.55
  an organic molecule + reduced [NADPH--hemoprotein reductase] + O2 => an alcohol + oxidized [NADPH--hemoprotein reductase] + H2O + H(+) [RHEA:17149] PMID:11555828, PMID:12865317, PMID:2732228, PMID:9435160
  17beta-estradiol + reduced [NADPH--hemoprotein reductase] + O2 => 2-hydroxy-17beta-estradiol + oxidized [NADPH--hemoprotein reductase] + H2O + H(+) [RHEA:47212] PMID:11555828, PMID:12865317
  17beta-estradiol + reduced [NADPH--hemoprotein reductase] + O2 => 4-hydroxy-17beta-estradiol + oxidized [NADPH--hemoprotein reductase] + H2O + H(+) [RHEA:47280] PMID:12865317
  17beta-estradiol + reduced [NADPH--hemoprotein reductase] + O2 => 16alpha,17beta-estriol + oxidized [NADPH--hemoprotein reductase] + H2O + H(+) [RHEA:47332] PMID:12865317, PMID:14559847
  17beta-estradiol + reduced [NADPH--hemoprotein reductase] + O2 => 16beta,17beta-estriol + oxidized [NADPH--hemoprotein reductase] + H2O + H(+) [RHEA:47336] PMID:12865317
  estrone + reduced [NADPH--hemoprotein reductase] + O2 => 2-hydroxyestrone + oxidized [NADPH--hemoprotein reductase] + H2O + H(+) [RHEA:47208] PMID:12865317
  estrone + reduced [NADPH--hemoprotein reductase] + O2 => 4-hydroxyestrone + oxidized [NADPH--hemoprotein reductase] + H2O + H(+) [RHEA:47292] PMID:12865317
  estrone + reduced [NADPH--hemoprotein reductase] + O2 => 16alpha-hydroxyestrone + oxidized [NADPH--hemoprotein reductase] + H2O + H(+) [RHEA:47204] PMID:12865317, PMID:14559847
  testosterone + reduced [NADPH--hemoprotein reductase] + O2 => 1beta-hydroxytestosterone + oxidized [NADPH--hemoprotein reductase] + H2O + H(+) [RHEA:53260] PMID:15373842
  testosterone + reduced [NADPH--hemoprotein reductase] + O2 => 2beta-hydroxytestosterone + oxidized [NADPH--hemoprotein reductase] + H2O + H(+) [RHEA:53264] PMID:15373842
  testosterone + reduced [NADPH--hemoprotein reductase] + O2 => 6beta,17beta-dihydroxyandrost-4-en-3-one + oxidized [NADPH--hemoprotein reductase] + H2O + H(+) [RHEA:46296] PMID:15764715, PMID:20702771, PMID:2732228
  testosterone + reduced [NADPH--hemoprotein reductase] + O2 => 11beta,17beta-dihydroxyandrost-4-ene-3-one + oxidized [NADPH--hemoprotein reductase] + H2O + H(+) [RHEA:53444] PMID:15764715
  17beta-hydroxy-5alpha-androstan-3-one + reduced [NADPH--hemoprotein reductase] + O2 => 17beta,18-dihydroxy-3-oxo-5alpha-androstanone + oxidized [NADPH--hemoprotein reductase] + H2O + H(+) [RHEA:53212] PMID:22773874
  17beta-hydroxy-5alpha-androstan-3-one + reduced [NADPH--hemoprotein reductase] + O2 => 17beta,19-dihydroxy-3-oxo-5alpha-androstanone + oxidized [NADPH--hemoprotein reductase] + H2O + H(+) [RHEA:53200] PMID:22773874
  androst-4-ene-3,17-dione + reduced [NADPH--hemoprotein reductase] + O2 => 6beta-hydroxyandrost-4-ene-3,17-dione + oxidized [NADPH--hemoprotein reductase] + H2O + H(+) [RHEA:47256] PMID:2732228
  progesterone + reduced [NADPH--hemoprotein reductase] + O2 => 6beta-hydroxyprogesterone + oxidized [NADPH--hemoprotein reductase] + H2O + H(+) [RHEA:47252] PMID:2732228
  progesterone + reduced [NADPH--hemoprotein reductase] + O2 => 16alpha-hydroxyprogesterone + oxidized [NADPH--hemoprotein reductase] + H2O + H(+) [RHEA:47260] PMID:2732228
  cortisone + reduced [NADPH--hemoprotein reductase] + O2 => 6beta-hydroxycortisone + oxidized [NADPH--hemoprotein reductase] + H2O + H(+) [RHEA:55832] PMID:21490593
  cortisol + reduced [NADPH--hemoprotein reductase] + O2 => 6beta-hydroxycortisol + oxidized [NADPH--hemoprotein reductase] + H2O + H(+) [RHEA:55828] PMID:21490593
  cholesterol + reduced [NADPH--hemoprotein reductase] + O2 => 25-hydroxycholesterol + oxidized [NADPH--hemoprotein reductase] + H2O + H(+) [RHEA:50256] PMID:21576599
  cholesterol + reduced [NADPH--hemoprotein reductase] + O2 => 4beta-hydroxycholesterol + oxidized [NADPH--hemoprotein reductase] + H2O + H(+) [RHEA:46128] PMID:21576599
  cholesterol + reduced [NADPH--hemoprotein reductase] + O2 => (22R)-hydroxycholesterol + oxidized [NADPH--hemoprotein reductase] + H2O + H(+) [RHEA:46140] PMID:21576599
  cholesterol + reduced [NADPH--hemoprotein reductase] + O2 => (24R)-hydroxycholesterol + oxidized [NADPH--hemoprotein reductase] + H2O + H(+) [RHEA:46144] PMID:21576599
  cholesterol + reduced [NADPH--hemoprotein reductase] + O2 => 26-hydroxycholesterol + oxidized [NADPH--hemoprotein reductase] + H2O + H(+) [RHEA:50264] PMID:21576599
  (9Z,12Z)-octadecadienoate + reduced [NADPH--hemoprotein reductase] + O2 => 11-hydroxy-(9Z,12Z)-octadecadienoate + oxidized [NADPH--hemoprotein reductase] + H2O + H(+) [RHEA:52284] PMID:9435160
  (5Z,8Z,11Z,14Z)-eicosatetraenoate + reduced [NADPH--hemoprotein reductase] + O2 => 7-hydroxy-(5Z,8Z,11Z,14Z)-eicosatetraenoate + oxidized [NADPH--hemoprotein reductase] + H2O + H(+) [RHEA:52288] PMID:9435160
  (5Z,8Z,11Z,14Z)-eicosatetraenoate + reduced [NADPH--hemoprotein reductase] + O2 => 10-hydroxy-(5Z,8Z,11Z,14Z)-eicosatetraenoate + oxidized [NADPH--hemoprotein reductase] + H2O + H(+) [RHEA:52296] PMID:9435160
  (5Z,8Z,11Z,14Z)-eicosatetraenoate + reduced [NADPH--hemoprotein reductase] + O2 => 13-hydroxy-(5Z,8Z,11Z,14Z)-eicosatetraenoate + oxidized [NADPH--hemoprotein reductase] + H2O + H(+) [RHEA:52292] PMID:9435160
  (5Z,8Z,11Z,14Z)-eicosatetraenoate + reduced [NADPH--hemoprotein reductase] + O2 => (14R,15S)-epoxy-(5Z,8Z,11Z)-eicosatrienoate + oxidized [NADPH--hemoprotein reductase] + H2O + H(+) [RHEA:49860] PMID:19965576
  (5Z,8Z,11Z,14Z)-eicosatetraenoate + reduced [NADPH--hemoprotein reductase] + O2 => (14S,15R)-epoxy-(5Z,8Z,11Z)-eicosatrienoate + oxidized [NADPH--hemoprotein reductase] + H2O + H(+) [RHEA:49856] PMID:19965576
  (5Z,8Z,11Z,14Z,17Z)-eicosapentaenoate + reduced [NADPH--hemoprotein reductase] + O2 => (17R,18S)-epoxy-(5Z,8Z,11Z,14Z)-eicosatetraenoate + oxidized [NADPH--hemoprotein reductase] + H2O + H(+) [RHEA:39779] PMID:19965576
  (4Z,7Z,10Z,13Z,16Z,19Z)-docosahexaenoate + reduced [NADPH--hemoprotein reductase] + O2 => (19R,20S)-epoxy-(4Z,7Z,10Z,13Z,16Z)-docosapentaenoate + oxidized [NADPH--hemoprotein reductase] + H2O + H(+) [RHEA:52120] PMID:19965576
  (4Z,7Z,10Z,13Z,16Z,19Z)-docosahexaenoate + reduced [NADPH--hemoprotein reductase] + O2 => (19S,20R)-epoxy-(4Z,7Z,10Z,13Z,16Z)-docosapentaenoate + oxidized [NADPH--hemoprotein reductase] + H2O + H(+) [RHEA:52124] PMID:19965576
  N-(5Z,8Z,11Z,14Z-eicosatetraenoyl)-ethanolamine + reduced [NADPH--hemoprotein reductase] + O2 => N-(8,9-epoxy-5Z,11Z,14Z-eicosatrienoyl)-ethanolamine + oxidized [NADPH--hemoprotein reductase] + H2O + H(+) [RHEA:53140] PMID:20702771
  N-(5Z,8Z,11Z,14Z-eicosatetraenoyl)-ethanolamine + reduced [NADPH--hemoprotein reductase] + O2 => N-(11,12-epoxy-5Z,8Z,14Z-eicosatrienoyl)-ethanolamine + oxidized [NADPH--hemoprotein reductase] + H2O + H(+) [RHEA:53144] PMID:20702771
  N-(5Z,8Z,11Z,14Z-eicosatetraenoyl)-ethanolamine + reduced [NADPH--hemoprotein reductase] + O2 => N-(14,15-epoxy-5Z,8Z,11Z-eicosatrienoyl)-ethanolamine + oxidized [NADPH--hemoprotein reductase] + H2O + H(+) [RHEA:53148] PMID:20702771
  all-trans-retinol + reduced [NADPH--hemoprotein reductase] + O2 => all-trans-retinal + oxidized [NADPH--hemoprotein reductase] + 2 H2O + H(+) [RHEA:42092] PMID:10681376
  all-trans-retinoate + reduced [NADPH--hemoprotein reductase] + O2 => all-trans-4-hydroxyretinoate + oxidized [NADPH--hemoprotein reductase] + H2O + H(+) [RHEA:51984] PMID:11093772
  quinine + reduced [NADPH--hemoprotein reductase] + O2 = 3-hydroxyquinine + oxidized [NADPH--hemoprotein reductase] + H2O + H(+) [RHEA:20149] PMID:8968357
  fenbendazole + reduced [NADPH--hemoprotein reductase] + O2 = fenbendazole S-oxide + oxidized [NADPH--hemoprotein reductase] + H2O + H(+) [RHEA:55928] PMID:10759686
  albendazole + reduced [NADPH--hemoprotein reductase] + O2 = albendazole S-oxide + oxidized [NADPH--hemoprotein reductase] + H2O + H(+) [RHEA:55924] PMID:10759686
  1,8-cineole + reduced [NADPH--hemoprotein reductase] + O2 = 2-exo-hydroxy-1,8-cineole + oxidized [NADPH--hemoprotein reductase] + H2O + H(+) [RHEA:32895] PMID:11159812
  1,4-cineole + reduced [NADPH--hemoprotein reductase] + O2 = 2-exo-hydroxy-1,4-cineole + oxidized [NADPH--hemoprotein reductase] + H2O + H(+) [RHEA:49160] PMID:11695850
  Cofactors: heme
  Regulation: Activated by cytochrome b5.
  Location: Endoplasmic reticulum membrane; Single-pass membrane protein. Microsome membrane; Single-pass membrane protein
  Evidence for the pathway: experimental (PMID:11555828, PMID:12865317)
